galacturonosyltransferase 12/13/14/15
KEGG ortholog K20867
Symbol: GAUT12S
EC: 2.4.1.-

Functional classification
* KEGG Orthology (KO) > Brite Hierarchies > Protein families: metabolism > Glycosyltransferases
* Glycosyltransferases > Polysaccharide > Structural polysaccharide

Genes in model organisms
* Arabidopsis thaliana (thale cress): GAUT13, GAUT15, GAUT14, GAUT12
* Oryza sativa japonica (Japanese rice): 4324733, 4332034, 4352627

Cross-references
* CAZy: GT8

References
* Caffall KH et al. Arabidopsis thaliana T-DNA mutants implicate GAUT genes in the biosynthesis of pectin and xylan in cell walls and seed testa. Mol Plant 2:1000-14 (2009) PMID:19825675
